# Cytochrome P450 2D6 (gene CYP2D6, UniProt Q2XNC9, HMDBP12180); also called CYPIID6, Cholesterol 25-hydroxylase, Cytochrome P450-DB1, Debrisoquine 4-hydroxylase

Organism: Pan paniscus
EC: 1.14.14.-
Specific function: A cytochrome P450 monooxygenase involved in the metabolism of fatty acids, steroids and retinoids. Mechanistically, uses molecular oxygen inserting one oxygen atom into a substrate, and reducing the second into a water molecule, with two electrons provided by NADPH via cytochrome P450 reductase (NADPH--hemoprotein reductase). Catalyzes the epoxidation of double bonds of polyunsaturated fatty acids (PUFA). Metabolizes endocannabinoid arachidonoylethanolamide (anandamide) to 20-hydroxyeicosatetraenoic acid ethanolamide (20-HETE-EA) and 8,9-, 11,12-, and 14,15-epoxyeicosatrienoic acid ethanolamides (EpETrE-EAs), potentially modulating endocannabinoid system signaling. Catalyzes the hydroxylation of carbon-hydrogen bonds. Metabolizes cholesterol toward 25-hydroxycholesterol, a physiological regulator of cellular cholesterol homeostasis. Catalyzes the oxidative transformations of all-trans retinol to all-trans retinal, a precursor for the active form all-trans-retinoic acid. Also involved in the oxidative metabolism of drugs such as antiarrhythmics, adrenoceptor antagonists, and tricyclic antidepressants.
Domains: p450 (PF00067)

## Reactions
RH+reduced flavoprotein + Oxygen = ROH+oxidized flavoprotein + Water (experimental data)

## Pathways
cholesterol metabolism; fatty acid metabolism; retinol metabolism

## Gene Ontology
Biological process: cholesterol metabolic process; retinol metabolic process; fatty acid metabolic process
Cellular component: endoplasmic reticulum membrane
Molecular function: anandamide 14,15 epoxidase activity; anandamide 11,12 epoxidase activity; anandamide 8,9 epoxidase activity; oxidoreductase activity, acting on paired donors, with incorporation or reduction of molecular oxygen, reduced flavin or flavoprotein as one donor, and incorporation of one atom of oxygen; heme binding; iron ion binding